LINC00320 (Homo sapiens): relations recorded in Comparative Toxicogenomics Database

LINC00320 is affected by benzo[a]pyrene [PMID 27901495]; bisphenol F [PMID 31601247]; fulvestrant [PMID 31601247]; malathion [PMID 37047231]; sodium arsenite [PMID 29301061].